# 2 3-Hydroxyanthranilate + 4 Oxygen <=> Cinnavalininate + 2 Superoxide + 2 Hydrogen peroxide + 2 H+
KEGG reaction R02670

[Equation]
2 3-Hydroxyanthranilate + 4 Oxygen <=> Cinnavalininate + 2 Superoxide + 2 Hydrogen peroxide + 2 H+

[Compounds]
- Oxygen (C00007, O2)
- Hydrogen peroxide (C00027, H2O2)
- H+ (C00080, H)
- 3-Hydroxyanthranilate (C00632, C7H7NO3)
- Superoxide (C00704, O2)
- Cinnavalininate (C05640, C14H8N2O6)

[Substrate-product pairs]
- 3-Hydroxyanthranilate / Cinnavalininate (RC00767)
- 3-Hydroxyanthranilate / Cinnavalininate (RC02141)
- Oxygen / Hydrogen peroxide (RC02755)

[Pathways]
- Tryptophan metabolism (map00380)
- Metabolic pathways (map01100)

[Enzymes]
- catalase-peroxidase (EC 1.11.1.21)
- catalase (EC 1.11.1.6)

[Orthologs]
- catalase (katE, CAT, K03781): human CAT; budding yeast CTA1, CTT1; Arabidopsis CAT3, CAT1, CAT2; E. coli katE
- catalase-peroxidase (katG, K03782): E. coli katG

[Comment]
- non-enzymatic
- multi-step reaction
- this reaction is hastened by superoxide dismutase (ec 1.15.1.1) and catalase (ec 1.11.1.6)
